A KEGG ortholog group

## Pathways
- Diterpenoid biosynthesis (map00904)
- Biosynthesis of secondary metabolites (map01110)

This ortholog is miltiradiene synthase.
KEGG ortholog K28988
Symbol: KSL
EC: 4.2.3.131
